Candidate Homo sapiens genes, from OCR of the figure and alias matching: TNF, SALL4, PTEN, KRT19, CD44, EPCAM, NDUFA13

Caption: Mechanisms underlying SALL4 regulation and function in liver cancer. SALL4 expression is inhibited by miR-15a, which leads to decreased proliferation, migration, and invasion of HCC cells. TNF-α inhibits miR-497 expression and upregulates SALL4. SALL4 promotes hepatocarcinogenesis by activating the PTEN/AKT pathway and targeting miR-146a-5p, which further promotes cancer development. As a transcription factor, SALL4 up-regulates the hepatic stem cell markers KRT19, EPCAM, and CD44
Paper: SALL4 in gastrointestinal tract cancers: upstream and downstream regulatory mechanisms. Tairan Wang, et al. Mol Med. 2024;30(NA). PMC11000312, F4
Pathway figure: Mechanisms underlying SALL4 regulation and function in liver cancer
